shha, sonic hedgehog a (Danio rerio)
====================================

Lipid-related gene in the LIPID MAPS Proteome Database (LMP011464). Gene ID 30269. UniProt Q92008.

Synonyms: shh; syu; vhh1; vhh-1; fc83d08; wu:fc83d08
Function: Intercellular signal essential for a variety of patterning events during development.
Similarity: Belongs to the hedgehog family.
GO function: peptidase activity (IEA)
GO process: cell-cell signaling (IEA); intein-mediated protein splicing (IEA); multicellular organismal development (IEA)
GO component: extracellular region (IEA); plasma membrane (IEA)
Domains: Hedgehog protein; Hedgehog protein, Hint domain; Hedgehog signalling/DD-peptidase zinc-binding domain; Hedgehog, N-terminal signalling domain; Hedgehog/Intein (Hint) domain; Hint domain C-terminal; Hint domain N-terminal; Intein splice site